Reaction: UDP (MNXM1102128) + D-glucosyllipopolysaccharide (MNXM8495) = UDP-alpha-D-glucose (MNXM1364019) + Lipopolysaccharide (MNXM738757)
Not balanced or not checked.
Compounds:
- UDP (MNXM1102128; chebi:58223), C9H11N2O12P2, charge -3, SMILES O=C1C=CN([C@@H]2O[C@H](COP(=O)([O-])OP(=O)([O-])[O-])[C@@H](O)[C@H]2O)C(=O)N1
- D-glucosyllipopolysaccharide (MNXM8495; chebi:27606)
- UDP-alpha-D-glucose (MNXM1364019; chebi:58885), C15H22N2O17P2, charge -2, SMILES O=C1C=CN([C@@H]2O[C@H](COP(=O)([O-])OP(=O)([O-])O[C@H]3O[C@H](CO)[C@@H](O)[C@H](O)[C@H]3O)[C@@H](O)[C@H]2O)C(=O)N1
- Lipopolysaccharide (MNXM738757; keggC:C00338)

The same reaction in each source database:
- KEGG: UDP-glucose + Lipopolysaccharide <=> UDP + D-Glucosyllipopolysaccharide

Names: UDPglucose:lipopolysaccharide glucosyltransferase; lipopolysaccharide glucosyltransferase I
EC numbers: 2.4.1.-; 2.4.1.58 (lipopolysaccharide glucosyltransferase I)
Source identifiers: KEGG R01994
MetaNetX MNXR152307
